Regulation of blood vessel remodeling enabled by klf6a and tagln2 Drer
Organism: Danio rerio
Type: Gene Ontology causal activity model

Steps, upstream to downstream:
1. activity of klf6a [PMID 34319989]
   occurs in: caudal vein plexus [PMID 34319989]
   directly regulates step 2 (tagln2 activity) [PMID 34319989]
2. activity of tagln2 [PMID 34319989]
   is causally upstream of or within step 4 (endothelial cell migration) [PMID 34319989]; step 3 (actin cytoskeleton organization) [PMID 34319989]
3. actin cytoskeleton organization
   occurs in: caudal vein plexus [PMID 34319989]
   part of: blood vessel remodeling (occurs in caudal vein plexus) [PMID 34319989]
4. endothelial cell migration
   occurs in: caudal vein plexus [PMID 34319989]
   part of: blood vessel remodeling (occurs in caudal vein plexus) [PMID 34319989]

Gene products: klf6a, tagln2